Overview of PI3K/AKT/mTOR signaling pathway
Targeting PI3K in cancer: mechanisms and advances in clinical trials. Jing Yang, et al. Mol Cancer. 2019;18:26. PMC6379961, Fig. 1

The overview of PI3K/AKT/mTOR signaling pathway

Text mining of the figure suggests these Homo sapiens genes: PTEN, PDK1, MTOR
